Reaction: 1,2-Diacyl-sn-glycerol(20:5(5Z,8Z,11Z,14Z,17Z)/20:5(5Z,8Z,11Z,14Z,17Z)) + D-Galactose = 1,2-Diacyl-3-O-galactosyl-sn-glycerol(20:5(5Z,8Z,11Z,14Z,17Z)/20:5(5Z,8Z,11Z,14Z,17Z)) + H2O
Not balanced or not checked.
Compounds:
- 1,2-Diacyl-sn-glycerol(20:5(5Z,8Z,11Z,14Z,17Z)/20:5(5Z,8Z,11Z,14Z,17Z)) (MNXM1091561; biggM:12dgr205n3)
- D-Galactose (MNXM1364488; biggM:gal), C6H12O6, charge 0, SMILES OC[C@H]1O[C@H](O)[C@H](O)[C@@H](O)[C@H]1O
- 1,2-Diacyl-3-O-galactosyl-sn-glycerol(20:5(5Z,8Z,11Z,14Z,17Z)/20:5(5Z,8Z,11Z,14Z,17Z)) (MNXM1093376; biggM:mgdg205n3)
- H2O (WATER; mnx:WATER), H2O, charge 0, SMILES [H]O[H]

The same reaction in each source database:
- BiGG: D-Galactose + 1,2-Diacyl-sn-glycerol(20:5(5Z,8Z,11Z,14Z,17Z)/20:5(5Z,8Z,11Z,14Z,17Z)) = H2O H2O + 1,2-Diacyl-3-O-galactosyl-sn-glycerol(20:5(5Z,8Z,11Z,14Z,17Z)/20:5(5Z,8Z,11Z,14Z,17Z))

Names: Monogalactosyl-diacylglycerol galactohydrolase (20:5(5Z,8Z,11Z,14Z,17Z)/20:5(5Z,8Z,11Z,14Z,17Z))

Source identifiers: BiGG MGDGGH_EPA_EPA_c
MetaNetX MNXR159630
